# Molidustat
KEGG drug group DG03157

Members
* D12122  Molidustat (USAN/INN)
* D11273  Molidustat sodium (JAN/USAN)  <JP>

Comment
* ATC code: B03XA09
